Organisms with evidence: Acholeplasma laidlawii, Streptococcus pneumoniae
Source: MetaCyc

Reactions in order:
1. UDP-α-D-glucose + a 1,2-diacyl-sn-glycerol => a 1,2-diacyl-3-O-(α-D-glucopyranosyl)-sn-glycerol + UDP + H+ (EC 2.4.1.337)
   enzyme: α-monoglucosyldiacylglycerol synthase [Acholeplasma laidlawii], encoded by mgs (Q93P60); cofactors: Mg2+
   enzyme: 1,2-diacylglycerol 3-α-glucosyltransferase [Streptococcus pneumoniae], encoded by spr0982; activated by an L-1-phosphatidyl-sn-glycerol
2. UDP-α-D-glucose + a 1,2-diacyl-3-O-(α-D-glucopyranosyl)-sn-glycerol => a 1,2-diacyl-3-O-(α-D-glucopyranosyl(1->2)-O-α-D-glucopyranosyl)-sn-glycerol + UDP + H+ (EC 2.4.1.208)
   enzyme: α-diglucosyldiacylglycerol synthase [Acholeplasma laidlawii], encoded by dgs (Q8KQL6)

Genes (3): mgs, spr0982, dgs

Pathway name: α-diglucosyldiacylglycerol biosynthesis

Identifier: PWY-7684
Synonyms: α-diglucosyldiacylglycerol biosynthesis
Pathway class: Glycolipid Biosynthesis
Expected taxonomic range: Archaea; Bacteria
